Antidepressant mechanism of natural anti-inflammatory products
Neuroinflammation and stress-induced pathophysiology in major depressive disorder: mechanisms and therapeutic implications. Kunying Zhao, et al. Front Cell Neurosci. 2025;19(NA). PMC12055817, F3

The antidepressant mechanism of natural anti-inflammatory products. Compound 3C improves the depressive behavior of mice with endotoxins induced neuroinflammation by promoting the anti-inflammatory activity of microglia through adenosine 5’-monophosphate-activated protein kinase (AMPK)/ peroxisome proliferator-activated receptor gamma coactivator 1α (PGC-1α) signaling pathway. Astragaloside IV (AS-IV) alleviates peroxisome proliferator-activated receptor γ (PPARγ)/NOD-like receptor thermal protein domain associated protein 3 (NLRP3) axis-mediated neuroinflammation and relieve depression-like behaviors in chronic unpredictable mild stress (CUMS) and lipopolysaccharide (LPS)-induced mice by up-regulating PPARγ expression. Baicalin can improve depressive-like behavior and neuroinflammation in CUMS and LPS-induced mice by inhibiting the Toll-like receptor 4 (TLR4) and phosphatidylinositol-3-kinase (PI3K)/protein kinase B (AKT)/forkhead Box O1 (FOXO1) pathway. Ginsenoside Rg1 may reduce chronic social defeat stress (CSDS)-induced depressive-like behavior in mice by inhibiting the transcriptional activity of NF-κB and regulating mitogen activation and SIRT1 signaling pathways. Pinocembrin can reverse CUMS-induced depression-like behaviors by regulating nuclear factor erythroid 2-related factor 2 (Nrf2)/heme oxygenase 1 (HO-1) and NF-kB signaling pathways. Catalpol improves depression-like behaviors in CUMS mice by alleviating oxidative stress-mediated NLRP3 inflammasome activation and neuroinflammation. Cinnamic acid can attenuate LPS-induced depression-like behaviors by reducing oxidative stress, and ameliorating LPS-induced BDNF damage. Asperosaponin VI exerts antidepressant effects by inhibiting TLR4/NF-κB signaling pathway, down-regulating the expression of indoleamine 2, 3-dioxygenase (IDO) and normalizing abnormal glutamate transmission

Automatic matches of the figure's words to Homo sapiens gene names (unchecked): TLR4, NLRP3, BDNF
